Relations of Homo sapiens 2'-deoxyuridine in Recon X, through Pathway Commons
These relations were computed from reaction records, so a cited paper may support only one of the underlying steps.

2'-deoxyuridine is produced from 2'-deoxycytidine [PMID 7923172, 8001985, 8422236, 14744791, 15087440, 15689149]; 2-deoxy-D-ribofuranose 1-phosphate(2-) [PMID 1590793, 6087295, 7284378, 7488099, 9305963, 11278417 and 3 more]; dGDP(3-) [PMID 11812127]; dUMP(2-) [PMID 2157703, 2344353, 9428647, 10364222, 10681516, 10899995 and 9 more]; uracil [PMID 1590793, 6087295, 7284378, 7488099, 9305963, 11278417 and 3 more].
2'-deoxyuridine is used to produce 2-deoxy-D-ribofuranose 1-phosphate(2-) [PMID 1590793, 6087295, 7284378, 7488099, 9305963, 11278417 and 3 more]; dGDP(3-) [PMID 11812127]; dUMP(2-) [PMID 1063125, 1597187, 2026611, 9342341, 9989599, 11812127 and 1 more]; uracil [PMID 1590793, 6087295, 7284378, 7488099, 9305963, 11278417 and 3 more].
2'-deoxyuridine reacts with dGTP [PMID 11812127]; hydrogenphosphate [PMID 1590793, 6087295, 7284378, 7488099, 9305963, 11278417 and 3 more].